# carbonic anhydrase 7
Class: enzyme
Family: Carbonic anhydrases
Genes: human CA7; mouse Ca7; rat Ca7

Ligands:
1. Approved drug: amphetamine (activator, activation; human; KA 910 nM.; PMID 30928874)
2. Approved drug: acetazolamide (inhibitor, inhibition; pKi 8.6; human; PMID 20605094)
3. Approved drug: brinzolamide (inhibitor, inhibition; pKi 8.6; human; PMID 23965175)
4. Approved drug: chlorthalidone (inhibitor, inhibition; pKi 8.6; human; PMID 19119014)
5. Approved drug: dorzolamide (inhibitor, inhibition; pKi 8.5; human; PMID 23965175)
6. Approved drug: ethoxzolamide (inhibitor, inhibition; pKi 9.1; human; PMID 23965175)
7. Approved drug: methazolamide (inhibitor, inhibition; pKi 8.7; human; PMID 23965175)
8. Approved drug: sulpiride (inhibitor, inhibition; pKi 5.4; human; PMID 23965175)
9. Approved drug: topiramate (inhibitor, inhibition; pKi 9.1; human; PMID 23965175)
10. Approved drug: zonisamide (inhibitor, inhibition; pKi 6.9; human; PMID 23965175)
11. L-histidine (activator, activation; human; PMID 16807956)
12. histamine (activator, activation; human; KA 37500 nM.; PMID 30928874)
13. indisulam (inhibitor, inhibition; pKi 6.9; human; PMID 23965175)
14. kaempferol (inhibitor, inhibition; pKi 7.6; human; PMID 26498393)
15. salvianolic acid A (inhibitor, inhibition; pKi 7.2; human; PMID 26498393)